TEP1 (telomerase-associated protein 1)
Signalling relations curated in SPIKE. Organism: Homo sapiens.

Member of: Telomerase (complex)
Interacts with: TP53 (IP) [PMID 16713569]; TERT (IP) [PMID 16713569]; ATN1 (IP) [PMID 16713569]; PRKCA (IP) [PMID 16713569]